Text mining of the figure suggests these Homo sapiens genes: TLR4, CTSS, CXCL10, ZAP70, GC, TNF, CCR1, IL10, OSM, TMEM106A, AKAP13, TLR6, MILR1, GRB2, TNFRSF13C, DOCK2, BLNK, CXCL3, SEMA4D, PRKCQ, SHC4, WIPF3, CXCL2, ANXA2, CDK2, CFH, COL4A1, RCSD1

Caption: Depicting systematic immune response in PTSD. The immune signaling pathway is dysregulated in PTSD at multiple regulatory levels. Recent whole genome analysis in PTSD conducted on both human and animal models of PTSD have demonstrated that epigenomic and transcriptomic changes may mediate the development, maintenance, and clinical presentation of PTSD. HPA axis releasing ACHT stimulates cortisol (human (GC) glucocorticoids) production which, in turn, also mediates gene expression and exacerbates immune response in the periphery and brain. In this review, 84 genes that participate in immune signaling processes were commonly reported as differentially expressed or methylated genes in central (brain) and peripheral (such as blood and saliva) tissues across species. ~50% of those convergent genes correspond to brain-cell type specific markers such as astrocytes and microglia, which are discriminated by color. Upon inflammatory response, the blood brain barrier (BBB) may be affected and allow a higher migration of molecules crossing the brain and periphery. Thus, based on the literature review, we propose the existence of common regulatory markers able to cross BBB, impact the expression of those 84 convergent genes and orchestrate systemic immune dysregulation in PTSD through important immunological pathways such as cytokine-cytokine interaction, TNF and NF-κB/JAK/STAT signaling. These common regulatory markers may correspond to damage-associated molecular patterns (DAMPs) which are released from damaged cells and activate the innate immune response. By using drug repurposing analysis, we also suggest that Th17 differentiation may be a possible target mechanism for drug action, as well as Toll-like receptor signaling and cytokine-cytokine receptor interaction, for the treatment of PTSD.
Paper: Central and Peripheral Immune Dysregulation in Posttraumatic Stress Disorder: Convergent Multi-Omics Evidence. Diana L. Núñez-Rios, et al. Biomedicines. 2022 May;10(5):1107. PMC9138536, F2
Pathway figure: Central and Peripheral Immune Dysregulation in Posttraumatic Stress Disorder: Convergent Multi-Omics Evidence
